A lipid-related gene of Arabidopsis thaliana (LIPID MAPS Proteome Database).

EC Number: 3.1.-.-
KEGG pathways: Ether lipid metabolism; Glycerophospholipid metabolism; Inositol phosphate metabolism; Metabolic pathways
GO function: hydrolase activity, acting on ester bonds (IEA)
GO component: extracellular region (IEA)
Domains: Alkaline-phosphatase-like, core domain; Phosphoesterase

The entry described above is NPC2, non-specific phospholipase C2 (Arabidopsis thaliana).